AMP biosynthesis via salvage pathway in Parabacteroides distasonis (strain ATCC 8503 / DSM 20701 / CIP 104284 / JCM 5825 / NCTC 11152)

Class: Purine metabolism

Sub-pathway: AMP from ADP
Step 1 of 1: Adenylate kinase, gene adk (BDI_1898), UniProt A6LD69, EC 2.7.4.3
  AMP + ATP = 2 ADP [RHEA:12973]
  Location: Cytoplasm
  Function: Catalyzes the reversible transfer of the terminal phosphate group between ATP and AMP. Plays an important role in cellular energy homeostasis and in adenine nucleotide metabolism.
  Evidence for the pathway: by sequence model
